Kif21a (kinesin family member 21A)
Mus musculus, PhosphoSitePlus regulatory sites

Protein type: Microtubule-binding; Motor
UniProt: Q9QXL2

Modified sites with a known effect (3):
- T1159 phosphorylation: KNKARRRtTTQMELL | function: molecular association, regulation | protein binding: ANKRD15 (disrupted) | PMID 29158259
- T1160 phosphorylation: NKARRRTtTQMELLY | function: molecular association, regulation | protein binding: ANKRD15 (disrupted) | PMID 29158259
- T1161 phosphorylation: KARRRTTtQMELLYA | function: molecular association, regulation | protein binding: ANKRD15 (disrupted) | PMID 29158259
